Pathway: pentose phosphate pathway
Organism: Maricaulis maris (strain MCS10) (Caulobacter maris)

Class: Carbohydrate degradation

Sub-pathway: D-ribose 5-phosphate from D-ribulose 5-phosphate (non-oxidative stage)
Step 1 of 1: Ribose-5-phosphate isomerase A, gene rpiA (Mmar10_0972), UniProt Q0AR22, EC 5.3.1.6
  aldehydo-D-ribose 5-phosphate = D-ribulose 5-phosphate [RHEA:14657]
  Function: Catalyzes the reversible conversion of ribose-5-phosphate to ribulose 5-phosphate.
  Evidence for the pathway: by sequence model

Sub-pathway: D-glyceraldehyde 3-phosphate and beta-D-fructose 6-phosphate from D-ribose 5-phosphate and D-xylulose 5-phosphate (non-oxidative stage)
Step 2 of 3: Transaldolase, gene tal (Mmar10_1147), UniProt Q0AQJ7, EC 2.2.1.2
  D-sedoheptulose 7-phosphate + D-glyceraldehyde 3-phosphate = D-erythrose 4-phosphate + beta-D-fructose 6-phosphate [RHEA:17053]
  Location: Cytoplasm
  Function: Transaldolase involved in the non-oxidative phase in the pentose phosphate pathway. Catalyzes the reversible conversion of sedoheptulose-7-phosphate and D-glyceraldehyde 3-phosphate into erythrose-4-phosphate and beta-D-fructose 6-phosphate. Transaldolase is important for the balance of metabolites in the pentose-phosphate pathway.
  Evidence for the pathway: by sequence model
